RPS21: pathway-derived functional interactions
Reactome functional interaction network. Organism: Homo sapiens.

RPS21 acts on [catalysis, same complex, shared input] EEF1A1, EIF2S1, EIF2S2, EIF2S3.
RPS21 acts on and is acted on by [catalysis, same complex, shared input] FAU, RPL10, RPL10A, RPL11, RPL12, RPL13, RPL13A, RPL14, RPL15, RPL17, RPL18, RPL18A, RPL19, RPL21, RPL22, RPL23, RPL23A, RPL24, RPL26, RPL27, RPL27A, RPL28, RPL29, RPL3, RPL30, RPL31, RPL32, RPL34, RPL35, RPL35A, RPL36, RPL36A, RPL37, RPL37A, RPL38, RPL39, RPL4, RPL41, RPL5, RPL6, RPL7, RPL7A, RPL8, RPL9, RPLP0, RPLP1, RPLP2, RPS10, RPS11, RPS12, RPS13, RPS14, RPS15, RPS15A, RPS16, RPS17, RPS18, RPS19, RPS2, RPS20, RPS23, RPS24, RPS25, RPS26, RPS27, RPS27A, RPS28, RPS29, RPS3, RPS3A, RPS4X, RPS4Y1, RPS5, RPS6, RPS7, RPS8, RPS9, RPSA, UBA52.
RPS21 is acted on by [activation, same complex, shared input] CSNK1D, CSNK1E.
RPS21 is acted on by [activation, shared input] EIF5.
RPS21 is acted on by [activation] BUD23, DNAJC3, GRSF1.
RPS21 is acted on by [catalysis, same complex, shared input] NOB1, SECISBP2.
RPS21 is acted on by [catalysis] SEC11A, SEC11C, SPCS1, SPCS2, SPCS3.
RPS21 is functionally linked, without direction, to [same complex, shared input] CASC3, DDOST, EEFSEC, EIF1AX, EIF3A, EIF3B, EIF3C, EIF3D, EIF3E, EIF3F, EIF3G, EIF3H, EIF3I, EIF3J, EIF3K, EIF3L, EIF3M, EIF4A1, EIF4A2, EIF4A3, EIF4B, EIF4E, EIF4G1, EIF4H, EIF5B, ETF1, GSPT1, GSPT2, IMPACT, MAGOH, MAGOHB, NCBP1, NCBP2, PABPC1, PPP2CA, PPP2R1A, PPP2R2A, RBM8A, RNPS1, RPN1, RPN2, SEC61B, SEC61G, SMG1, SMG5, SMG6, SMG7, SMG8, SMG9, SRP14, SRP19, SRP54, SRP68, SRP72, SRP9, SRPRA, SRPRB, SSR1, SSR2, SSR3, SSR4, TRAM1, UPF1, UPF2, UPF3A, UPF3B.
RPS21 is functionally linked, without direction, to [same complex] BYSL, EIF2AK4, GCN1, LTV1, PNO1, RIOK1, RIOK2, RPP14, RPP21, RPP25, RPP30, RPP38, RPP40, TSR1.
RPS21 is functionally linked, without direction, to [shared input] DCP1A, EEF2, PNRC2, RIOK3.